TP53 Regulates Transcription of Cell Death Genes

Organism: Homo sapiens
Source: Reactome R-HSA-5633008; GO: regulation of apoptotic process (GO:0042981)

The tumor suppressor TP53 (p53) exerts its tumor suppressive role in part by regulating transcription of a number of genes involved in cell death, mainly apoptotic cell death. The majority of apoptotic genes that are transcriptional targets of TP53 promote apoptosis, but there are also several TP53 target genes that inhibit apoptosis, providing cells with an opportunity to attempt to repair the damage and/or recover from stress.
Pro-apoptotic transcriptional targets of TP53 involve TRAIL death receptors TNFRSF10A (DR4), TNFRSF10B (DR5), TNFRSF10C (DcR1) and TNFRSF10D (DcR2), as well as the FASL/CD95L death receptor FAS (CD95). TRAIL receptors and FAS induce pro-apoptotic signaling in response to external stimuli via extrinsic apoptosis pathway (Wu et al. 1997, Takimoto et al. 2000, Guan et al. 2001, Liu et al. 2004, Ruiz de Almodovar et al. 2004, Liu et al. 2005, Schilling et al. 2009, Wilson et al. 2013). IGFBP3 is a transcriptional target of TP53 that may serve as a ligand for a novel death receptor TMEM219 (Buckbinder et al. 1995, Ingermann et al. 2010).
TP53 regulates expression of a number of genes involved in the intrinsic apoptosis pathway, triggered by the cellular stress. Some of TP53 targets, such as BAX, BID, PMAIP1 (NOXA), BBC3 (PUMA) and probably BNIP3L, AIFM2, STEAP3, TRIAP1 and TP53AIP1, regulate the permeability of the mitochondrial membrane and/or cytochrome C release (Miyashita and Reed 1995, Oda et al. 2000, Samuels-Lev et al. 2001, Nakano and Vousden 2001, Sax et al. 2002, Passer et al. 2003, Bergamaschi et al. 2004, Li et al. 2004, Fei et al. 2004, Wu et al. 2004, Park and Nakamura 2005, Patel et al. 2008, Wang et al. 2012, Wilson et al. 2013). Other pro-apoptotic genes, either involved in the intrinsic apoptosis pathway, extrinsic apoptosis pathway or pyroptosis (inflammation-related cell death), which are transcriptionally regulated by TP53 are cytosolic caspase activators, such as APAF1, PIDD1, and NLRC4, and caspases themselves, such as CASP1, CASP6 and CASP10 (Lin et al. 2000, Robles et al. 2001, Gupta et al. 2001, MacLachlan and El-Deiry 2002, Rikhof et al. 2003, Sadasivam et al. 2005, Brough and Rothwell 2007).
It is uncertain how exactly some of the pro-apoptotic TP53 targets, such as TP53I3 (PIG3), RABGGTA, BCL2L14, BCL6, NDRG1 and PERP contribute to apoptosis (Attardi et al. 2000, Guo et al. 2001, Samuels-Lev et al. 2001, Contente et al. 2002, Ihrie et al. 2003, Bergamaschi et al. 2004, Stein et al. 2004, Phan and Dalla-Favera 2004, Jen and Cheung 2005, Margalit et al. 2006, Zhang et al. 2007, Saito et al. 2009, Davies et al. 2009, Giam et al. 2012).
TP53 is stabilized in response to cellular stress by phosphorylation on at least serine residues S15 and S20. Since TP53 stabilization precedes the activation of cell death genes, the TP53 tetramer phosphorylated at S15 and S20 is shown as a regulator of pro-apoptotic/pro-cell death genes. Some pro-apoptotic TP53 target genes, such as TP53AIP1, require additional phosphorylation of TP53 at serine residue S46 (Oda et al. 2000, Taira et al. 2007). Phosphorylation of TP53 at S46 is regulated by another TP53 pro-apoptotic target, TP53INP1 (Okamura et al. 2001, Tomasini et al. 2003). Additional post-translational modifications of TP53 may be involved in transcriptional regulation of genes presented in this pathway and this information will be included as evidence becomes available.
Activation of some pro-apoptotic TP53 targets, such as BAX, FAS, BBC3 (PUMA) and TP53I3 (PIG3) requires the presence of the complex of TP53 and an ASPP protein, either PPP1R13B (ASPP1) or TP53BP2 (ASPP2) (Samuels-Lev et al. 2001, Bergamaschi et al. 2004, Patel et al. 2008, Wilson et al. 2013), indicating how the interaction with specific co-factors modulates the cellular response/outcome.
TP53 family members TP63 and or TP73 can also activate some of the pro-apoptotic TP53 targets, such as FAS, BAX, BBC3 (PUMA), TP53I3 (PIG3), CASP1 and PERP (Bergamaschi et al. 2004, Jain et al. 2005, Ihrie et al. 2005, Patel et al. 2008, Schilling et al. 2009, Celardo et al. 2013).
For a review of the role of TP53 in apoptosis and pro-apoptotic transcriptional targets of TP53, please refer to Riley et al. 2008, Murray-Zmijewski et al. 2008, Bieging et al. 2014, Kruiswijk et al. 2015.
Evidence (PubMed): 11684014, 15126337, 7566179, 11054413, 12606722, 11382926, 15735003, 16140933, 15577913, 17284521, 16135520, 14729977, 15580302, 19549844, 12402042, 18719709, 10733530, 19040420, 18676979, 17349958, 17442733, 24739573, 16249378, 10807576, 15273740, 12851404, 16230375, 7834749, 11559530, 12089322, 23703390, 26122615, 15289308, 14688482, 23059823, 14623878, 23365256, 15607964, 19615968, 11463392, 15377670, 11278253, 18431400, 9326928, 22766503, 10777207, 20353938, 10973264, 15797384, 11511362, 11919562, 14614825

Part of: Transcriptional Regulation by TP53
Sub-pathways:
- TP53 Regulates Transcription of Death Receptors and Ligands
- TP53 regulates transcription of several additional cell death genes whose specific roles in p53-dependent apoptosis remain uncertain
- TP53 Regulates Transcription of Caspase Activators and Caspases
- TP53 Regulates Transcription of Genes Involved in Cytochrome C Release

Members (sub-pathways included) (44): AIFM2, APAF1, ATM, BAX, BBC3, BCL2L14, BCL6, BID, BIRC5, BNIP3L, CASP1, CASP10, CASP2, CASP6, CHM, CRADD, CREBBP, FAS, IGFBP3, NDRG1, NLRC4, PERP, PIDD1, PMAIP1, PPP1R13B, PRELID1, PRELID3A, RABGGTA, RABGGTB, STEAP3, TMEM219, TNFRSF10A, TNFRSF10B, TNFRSF10C, TNFRSF10D, TP53, TP53AIP1, TP53BP2, TP53I3, TP53INP1, TP63, TP73, TRIAP1, ZNF420